# CIMIP5
Organism: Homo sapiens
Identifier: Q96LR7
Protein name: Ciliary microtubule inner protein 5

Regulation collected from pathway and interaction resources:
Binding partners, no direction known: GSTA4 [HuRI, IntAct; PMID 25416956, 32296183]